tripchlorolide
Rattus norvegicus, Comparative Toxicogenomics Database, MeSH C068051

Tripchlorolide results in increased expression of mRNA:
- Bdnf (PMID 12504865)
